MNXR161072: Phospholipid: diacylglycerol acyltransferase (22:6(4Z,7Z,10Z,13Z,16Z,19Z)/20:5(5Z,8Z,11Z,14Z,17Z)/22:6(4Z,7Z,10Z,13Z,16Z,19Z))

Reaction: 1,2-Diacyl-sn-glycerol(22:6(4Z,7Z,10Z,13Z,16Z,19Z)/20:5(5Z,8Z,11Z,14Z,17Z)) (MNXM1091585) + Phosphatidylcholine(18:1(9Z)/22:6(4Z,7Z,10Z,13Z,16Z,19Z)) (MNXM1093775) = 1-18:1(9Z)-2-lysophosphatidylcholine (MNXM1091652) + Triacylglycerol (22:6(4Z,7Z,10Z,13Z,16Z,19Z)/20:5(5Z,8Z,11Z,14Z,17Z)/22:6(4Z,7Z,10Z,13Z,16Z,19Z)) (MNXM1094236)
Not balanced or not checked.
Compounds:
- 1,2-Diacyl-sn-glycerol(22:6(4Z,7Z,10Z,13Z,16Z,19Z)/20:5(5Z,8Z,11Z,14Z,17Z)) (MNXM1091585; biggM:12dgr226n3205n3)
- Phosphatidylcholine(18:1(9Z)/22:6(4Z,7Z,10Z,13Z,16Z,19Z)) (MNXM1093775; biggM:pc1819Z226n3)
- 1-18:1(9Z)-2-lysophosphatidylcholine (MNXM1091652; biggM:1agpc181)
- Triacylglycerol (22:6(4Z,7Z,10Z,13Z,16Z,19Z)/20:5(5Z,8Z,11Z,14Z,17Z)/22:6(4Z,7Z,10Z,13Z,16Z,19Z)) (MNXM1094236; biggM:tag226n3205n3226n3)

The same reaction in each source database:
- BiGG PLDAGAT_DHA_EPA_DHA_PC_5_c (Phospholipid: diacylglycerol acyltransferase (22:6(4Z,7Z,10Z,13Z,16Z,19Z)/20:5(5Z,8Z,11Z,14Z,17Z)/22:6(4Z,7Z,10Z,13Z,16Z,19Z))): 1-18:1(9Z)-2-lysophosphatidylcholine + Triacylglycerol (22:6(4Z,7Z,10Z,13Z,16Z,19Z)/20:5(5Z,8Z,11Z,14Z,17Z)/22:6(4Z,7Z,10Z,13Z,16Z,19Z)) = 1,2-Diacyl-sn-glycerol(22:6(4Z,7Z,10Z,13Z,16Z,19Z)/20:5(5Z,8Z,11Z,14Z,17Z)) + Phosphatidylcholine(18:1(9Z)/22:6(4Z,7Z,10Z,13Z,16Z,19Z))
